A KEGG ortholog group

## Functional classification
KEGG Orthology (KO) > Brite Hierarchies > Viral protein families > Viral proteins
Enzymes > 6. Ligases > 6.5  Forming phosphoric-ester bonds > 6.5.1  Ligases that form phosphoric-ester bonds (only sub-subclass identified to date) > 6.5.1.1  DNA ligase (ATP)
Viral proteins > dsDNA viruses > Asfivirus

The ortholog described above: Asfivirus DNA ligase
KEGG ortholog K26425
Symbol: NP419L
EC: 6.5.1.1

## Cross-references
GO: 0003910

## References
Yanez RJ and Vinuela E. African swine fever virus encodes a DNA ligase. Virology 193:531-6 (1993) PMID:8438592
Lamarche BJ et al. An error-prone viral DNA ligase. Biochemistry 44:8408-17 (2005) doi:10.1021/bi047706g
